Pathway figure: polyunsaturated fatty acids in the endocannabinoid system
Paper: Food for Mood: Relevance of Nutritional Omega-3 Fatty Acids for Depression and Anxiety. Thomas Larrieu, et al. Front Physiol. 2018;9:1047. PMC6087749, F2
Candidate Mus musculus genes, from OCR of the figure and alias matching: ac, Egr1, Mp

Caption: PUFAs are key actors in the regulation of endocannabinoid system. Endocannabinoids are signaling lipids produced from membrane long-chain fatty acid in response to neuronal activity that bind the G-protein-coupled receptor (GPCR) CB1R. The two principal eCBs, AEA and 2-AG, are AA-derived metabolites while DHEA derived from the DHA. eCBs are released into the synaptic cleft and then bind the CB1R on the presynaptic neuron. Activation of CB1R inhibits adenylyl cyclase (AC) activity leading to a subsequent reduction in the cyclic adenosine monophosphate (cAMP) cascade, augmentation of potassium channels, and inhibition of subsequent calcium influx via calcium channels. Consequently, the activation of the CB1R inhibits the release of both excitatory (glutamate) and inhibitory (GABA) neurotransmitters from the presynaptic neuron and decreases synaptic plasticity. The stimulation of CB1R by CB agonists (THC, WIN55,212-2, and CP-55940) or eCBs also activate MAPK signaling pathway. Both eCB-dependent plasticity and CB1R-dependent signaling pathway in brain areas involved in mood-regulation are altered in mice that chronically fed an omega-3 deficient diet.
